protein N-glycosylation (Haloferax volcanii)

Organisms with evidence: Haloferax volcanii
Source: MetaCyc
The source copy stores no step order; order and directions below are inferred from shared metabolites.

Reaction steps:
1. UDP-α-D-glucuronate + α-D-glucosyl-(C55 ω-saturated dolichyl phosphate) => UDP + β-D-glucuronosyl-(1→4)-α-D-glucosyl-(C55 ω-saturated dolichyl phosphate) + H+ (EC 2.4.1.356; RXN-16599)
   enzyme: glucosyl-dolichyl phosphate glucuronosyltransferase [Haloferax volcanii], encoded by aglG (HVO_1529)
   follows step 11
2. UDP-α-D-glucuronate + β-D-glucuronosyl-(1→4)-α-D-glucosyl-(C55 ω-saturated dolichyl phosphate) => UDP + β-D-glucuronosyl-(1→4)-β-D-glucuronosyl-(1→4)-α-D-glucosyl-(C55 ω-saturated dolichyl phosphate) + H+ (EC 2.4.1.-; RXN-16598)
   enzyme: UDP-glucuronate:phsphodolichol-peptide glucuronate-transferase [Haloferax volcanii], encoded by aglI (HVO_1528)
3. β-D-glucuronosyl-(1→4)-β-D-glucuronosyl-(1→4)-α-D-glucosyl-(C55 ω-saturated dolichyl phosphate) <=> α-D-galacturonosyl-(1→4)-β-D-glucuronosyl-(1→4)-α-D-glucosyl-(C55 ω-saturated dolichyl phosphate) (EC 5.1.3.-; RXN-19208)
   enzyme: β-D-GlcA-(1→3)-β-D-GlcA-(1→3)-β-D-Glc-DolP isomerase [Haloferax volcanii], encoded by aglQ (HVO_1523)
4. UDP-α-D-glucuronate + α-D-galacturonosyl-(1→4)-β-D-glucuronosyl-(1→4)-α-D-glucosyl-(C55 ω-saturated dolichyl phosphate) => β-D-glucuronosyl-(1→4)-α-D-galacturonosyl-(1→4)-β-D-glucuronosyl-(1→4)-α-D-glucosyl-(C55 ω-saturated dolichyl phosphate) + UDP + H+ (EC 2.4.1.-; RXN-16597)
   enzyme: UDP-glucuronate:phsphodolichol-peptide glucuronate-transferase [Haloferax volcanii], encoded by aglE (HVO_1523.1); located in cytosol, plasma membrane
5. S-adenosyl-L-methionine + β-D-glucuronosyl-(1→4)-α-D-galacturonosyl-(1→4)-β-D-glucuronosyl-(1→4)-α-D-glucosyl-(C55 ω-saturated dolichyl phosphate) => S-adenosyl-L-homocysteine + methyl-O-4-β-D-glucuronosyl-(1→4)-α-D-galacturonosyl-(1→4)-β-D-glucuronosyl-(1→4)-α-D-glucosyl-(C55 ω-saturated dolichyl phosphate) + H+ (EC 2.1.1.-; RXN-16596)
   enzyme: phosphodolichol-tetrasaccharide reducing-end glucuronate 4-O-methyltransferase [Haloferax volcanii], encoded by aglP (HVO_1522); located in cytosol
6. methyl-O-4-β-D-glucuronosyl-(1→4)-α-D-galacturonosyl-(1→4)-β-D-glucuronosyl-(1→4)-α-D-glucosyl-(C55 ω-saturated dolichyl phosphate) => methyl-O-4-β-D-glucuronosyl-(1→4)-α-D-galacturonosyl-(1→4)-β-D-glucuronosyl-(1→4)-α-D-glucosyl-(C55 ω-saturated dolichyl phosphate) [out] (TRANS-RXN-274)
   no enzyme is linked to this step in the database
7. methyl-O-4-β-D-glucuronosyl-(1→4)-α-D-galacturonosyl-(1→4)-β-D-glucuronosyl-(1→4)-α-D-glucosyl-(C55 ω-saturated dolichyl phosphate) + a [protein]-L-asparagine => ω-saturated C55 dolichol phosphate + an [H. volcanii glycoprotein]-L-asparagine-[tetrasaccharide] + H+ (EC 2.4.99.21; RXN-16595)
   enzyme: dolichyl-monophosphooligosaccharide--protein glycotransferase [Haloferax volcanii], encoded by aglB (HVO_1530)
   follows step 5
8. ω-saturated C55 dolichol phosphate + GDP-α-D-mannose => β-D-mannosyl-(C55 ω-saturated dolichyl phosphate) + GDP (EC 2.4.1.83; RXN-16602)
   enzyme: dolichyl phosphate mannosyltransferase [Haloferax volcanii], encoded by aglD (HVO_0798)
   follows step 10
9. β-D-mannosyl-(C55 ω-saturated dolichyl phosphate) => β-D-mannosyl-(C55 ω-saturated dolichyl phosphate) [out] (TRANS-RXN-275)
   no enzyme is linked to this step in the database
10. an [H. volcanii glycoprotein]-L-asparagine-[tetrasaccharide] + β-D-mannosyl-(C55 ω-saturated dolichyl phosphate) => an [H. volcanii glycoprotein]-L-asparagine-[pentasaccharide] + ω-saturated C55 dolichol phosphate + H+ (EC 2.4.1.-; RXN-16601)
   enzyme: dolichyl-monophosphomannose--[protein]-tetrasaccharide mannosyltransferase [Haloferax volcanii], encoded by aglS (HVO_1526)
   follows step 7, 8
11. UDP-α-D-glucose + ω-saturated C55 dolichol phosphate => UDP + α-D-glucosyl-(C55 ω-saturated dolichyl phosphate) (EC 2.4.1.-; RXN-16600)
   enzyme: dolichol phosphate glucosyltransferase [Haloferax volcanii], encoded by aglJ (HVO_1517)
   follows step 7

Genes (9): aglG, aglI, aglQ, aglE, aglP, aglB, aglD, aglS, aglJ

Identifier: PWY-7661
Pathway class: Protein Glycosylation
Expected taxonomic range: Archaea
